ModelSEED model template for fungi. Each reaction is followed by the functional roles that bring it into a model.

Muconolactone <=> H+ + cis,cis-Muconate (rxn02782; conditional)
  requires: Muconate cycloisomerase (EC 5.5.1.1)
Muconolactone <=> H+ + 3-oxoadipate-enol-lactone (rxn02971; conditional)
  requires: Muconolactone isomerase (EC 5.3.3.4)

The pathway above is Metabolism of Aromatic Compounds.